A compound

Properties
Formula: C16H17NO3
Exact mass: 271.1208
Mol weight: 271.31

Reactions
(4aR,10bS)-Normaritidine <=> this compound (R08439)

Pathways
Isoquinoline alkaloid biosynthesis (map00950)
Biosynthesis of alkaloids derived from shikimate pathway (map01063)
Biosynthesis of secondary metabolites (map01110)

Classification
Phytochemical compounds > Alkaloids > Alkaloids derived from tyrosine > Isoquinoline alkaloids

The compound described above: Crinine
KEGG compound C12162

Cross-references
PubChem: 14309
ChEBI: 31437
KNApSAcK: C00024384
NIKKAJI: J964.437G
